Regulon: BioR regulon
Organism: Bradyrhizobium japonicum USDA 110
Source: RegPrecise 3
Regulator type: Transcription factor
Regulation mode: repressor
Size: 6 genes in 2 operons
Method: comparative genomics reconstruction; positions are relative to the first gene's start codon
Biological process: Biotin biosynthesis
Regulator family: GntR/Others
Regulator locus tag: bll2094
Regulog: BioR - Rhizobiales

Regulated operons:
- bioB-panD-bioF-bioD-bioA. Sites: CTATAGATAA at -46 (score 4.4); TTATCTACAA at -27 (score 4.3). Genes: bioB (blr2095): Biotin synthase (EC 2.8.1.6); panD (blr2096): Aspartate 1-decarboxylase (EC 4.1.1.11); bioF (blr2097): 8-amino-7-oxononanoate synthase (EC 2.3.1.47); bioD (blr2098): Dethiobiotin synthetase (EC 6.3.3.3); bioA (blr2099): Adenosylmethionine-8-amino-7-oxononanoate aminotransferase (EC 2.6.1.62).
- bioR. Sites: TTGTAGATAA at -97 (score 4.3); TTATCTATAG at -78 (score 4.4). Genes: bioR (bll2094): Biotin metabolism regulatory protein BioR, GntR family.
